MNXR110040: Methylamine:oxygen oxidoreductase (deaminating) (copper-containing)

Reaction: formaldehyde (MNXM1364673) + NH4(+) (MNXM729302) + H2O2 (MNXM732620) = methylamine (MNXM255) + O2 (MNXM735438) + H2O (WATER)
Mass and charge balanced.
EC numbers: 1.4.3.21 (primary-amine oxidase); 1.4.3.6 (Transferred entry: 1.4.3.21 and 1.4.3.22)

The same reaction in each source database:
- BiGG MAOX (Methylamine:oxygen oxidoreductase (deaminating) (copper-containing)): Formaldehyde + Hydrogen peroxide + Ammonium = H2O H2O + O2 O2 + Methylamine
- KEGG R06154 (methylamine:oxygen oxidoreductase (deaminating) (copper-containing)): Methylamine + Oxygen + H2O <=> Formaldehyde + Ammonia + Hydrogen peroxide
- Rhea 59420: methylamine + O2 + H2O = formaldehyde + H2O2 + NH4(+)
- SABIO-RK 5737: H2O + O2 + Methylamine = NH3 + H2O2 + Formaldehyde
- ModelSEED rxn04140 (methylamine:oxygen oxidoreductase (deaminating) (copper-containing); R06154): H2O + O2 + Methanamine = NH3 + H2O2 + Formaldehyde
- ModelSEED rxn35274 (methylamine:oxygen oxidoreductase (deaminating) (copper-containing); R_MMAOR): H2O + O2 + Methanamine = NH3 + H2O2 + Formaldehyde
- VMH MAOX: Water + O2 + methylammonium => Hydrogen peroxide + Ammonium + formaldehyde
